Pathway figure: Transcriptomic and proteomic profiles of G. subvermispora and T. versicolor of 4-HBA catabolic pathways, TCA cycle, and glyoxylate shunt under different cultivation conditions
Paper: Metabolic profiling of two white-rot fungi during 4-hydroxybenzoate conversion reveals biotechnologically relevant biosynthetic pathways. Lummy Maria Oliveira Monteiro, et al. Commun Biol. 2025;8(NA). PMC11822028, F3
Possible Homo sapiens genes, matched automatically to the figure's text: FH, CS, HLA-DRB1

Caption: Transcriptomic and proteomic profiles of enzymes involved in (a) 4-HBA conversion and (b) the TCA cycle, and the glyoxylate shunt in G. subvermispora and T. versicolor. Heatmaps associated to each biochemical step display log2fold changes of relative enzyme (top row) and transcripts (bottom row) abundances in four pairwise comparisons (from left to right): AO vs. without AO (NAO) in agitation, AO vs NAO in static conditions, static vs. agitation with AO, and static vs. agitation without AO. Green is indicative of a negative log2fold change (negative induction) while dark blue is indicative of a positive log2fold change (positive induction) in the corresponding pairwise comparison. Gray boxes indicate that the protein or gene did not return triplicate transcripts or peptides in upstream analyses. Asterisks (*) within the heatmap boxes indicate significant differences in those pairwise comparisons, determined via Tukey’s Honest Significant Difference test90. Discontinuous arrow lines are non-validated biochemical reactions but included based on systems biology observations in del Cerro et al. (2021)6. Protein IDs (in blue) are also shown for each biochemical step abbreviated as (in alphabetic order): 2-AKD 2-alpha ketoglutarate dehydrogenase, AH aconitate hydratase, CAR carboxylic acid reductase, CS citrate synthase, FH fumarate hydratase, HL hydroxylase, ID isocitrate dehydrogenase, IDD intradiol dioxygenase, IL isocitrate lyase, MAR maleylacetate reductase, MDH malate dehydrogenase, MS malate synthase, OD oxidative decarboxylase, PCS peroxisomal citrate synthase, P450 cytochrome P450, SD succinate dehydrogenase. Other abbreviations: AO ascorbic acid and α-tocopherol antioxidants, NAO no antioxidants. Omics results originate from three biological replicates for each cultivation condition
